Reaction: H(+) + NADPH + 7alpha,12alpha-dihydroxycholest-4-en-3-one = NADP(+) + 7alpha,12alpha-dihydroxy-5beta-cholestan-3-one
Mass and charge balanced.
Compounds:
- H(+) (MNXM1; mnx:PROTON), H, charge 1, SMILES [H+]
- NADPH (MNXM738702; chebi:57783), C21H26N7O17P3, charge -4, SMILES NC(=O)C1=CN([C@@H]2O[C@H](COP(=O)([O-])OP(=O)([O-])OC[C@H]3O[C@@H](N4C=NC5=C4N=CN=C5N)[C@H](OP(=O)([O-])[O-])[C@@H]3O)[C@@H](O)[C@H]2O)C=CC1
- 7alpha,12alpha-dihydroxycholest-4-en-3-one (MNXM741570; chebi:28477), C27H44O3, charge 0, SMILES CC(C)CCC[C@@H](C)[C@H]1CC[C@H]2[C@@H]3[C@H](O)CC4=CC(=O)CC[C@]4(C)[C@H]3C[C@H](O)[C@]12C
- NADP(+) (MNXM5; chebi:58349), C21H25N7O17P3, charge -3, SMILES NC(=O)C1=CC=C[N+]([C@@H]2O[C@H](COP(=O)([O-])OP(=O)([O-])OC[C@H]3O[C@@H](N4C=NC5=C4N=CN=C5N)[C@H](OP(=O)([O-])[O-])[C@@H]3O)[C@@H](O)[C@H]2O)=C1
- 7alpha,12alpha-dihydroxy-5beta-cholestan-3-one (MNXM727178; chebi:2288), C27H46O3, charge 0, SMILES CC(C)CCC[C@@H](C)[C@H]1CC[C@H]2[C@@H]3[C@H](O)C[C@@H]4CC(=O)CC[C@]4(C)[C@H]3C[C@H](O)[C@]12C

The same reaction in each source database:
- BiGG: Nicotinamide adenine dinucleotide phosphate + 7alpha,12alpha-Dihydroxy-5beta-cholestan-3-one = H+ + Nicotinamide adenine dinucleotide phosphate - reduced + 7alpha,12alpha-Dihydroxycholest-4-en-3-one
- KEGG: 7alpha,12alpha-Dihydroxy-5beta-cholestan-3-one + NADP+ <=> 4-Cholesten-7alpha,12alpha-diol-3-one + NADPH + H+
- MetaCyc: 7alpha,12alpha-dihydroxy-5beta-cholestan-3-one + NADP+ <= 7alpha,12alpha-dihydroxycholest-4-en-3-one + NADPH + H+
- Rhea: 7alpha,12alpha-dihydroxycholest-4-en-3-one + NADPH + H(+) = 7alpha,12alpha-dihydroxy-5beta-cholestan-3-one + NADP(+)
- SABIO-RK: NADP+ + 7alpha,12alpha-Dihydroxy-5beta-cholestan-3-one = H+ + NADPH + 7alpha,12alpha-Dihydroxycholest-4-en-3-one
- ModelSEED: NADP + 7alpha,12alpha-Dihydroxy-5beta-cholestan-3-one = NADPH + H+ + 7alpha,12alpha-Dihydroxycholest-4-en-3-one
- VMH: h + Nicotinamide adenine dinucleotide phosphate - reduced + 7alpha,12alpha-Dihydroxycholest-4-en-3-one => Nicotinamide adenine dinucleotide phosphate + 7alpha,12alpha-dihydroxy-5beta-cholestan-3-one

Names: Aldo-keto reductase family 1, member D1 (delta 4-3-ketosteroid-5-beta-reductase); 7alpha,12alpha-dihydroxy-5beta-cholestan-3-one:NADP+ delta4-oxidoreductase; 7alpha,12alpha-Dihydroxy-5beta-cholestan-3-one:NADP+ delta4-oxidoreductase; 7alpha,12alpha-Dihydroxy-5beta-cholestan-3-one:(acceptor); 7alpha,12alpha-Dihydroxy-5beta-cholestan-3-one:NADP+; R04823; delta4-oxidoreductase; Delta(4)-3-oxosteroid 5beta-reductase; 3-oxo-5beta-steroid 4-dehydrogenase
EC numbers: 1.3.1.3 (Delta(4)-3-oxosteroid 5beta-reductase); 1.3.99.6 (3-oxo-5beta-steroid 4-dehydrogenase)
Source identifiers: BiGG AKR1D2, KEGG R04823, MetaCyc RXN-9794, Rhea 46632, SABIO-RK 4468, ModelSEED rxn03294, VMH AKR1D2
MetaNetX MNXR148985
